Pathway figure: RANKL/RANK signaling pathway activates NFATc1
Paper: Recent advances of NFATc1 in rheumatoid arthritis-related bone destruction: mechanisms and potential therapeutic targets. Hao Zheng, et al. Mol Med. 2024;30(NA). PMC10838448, F2
Text mining of the figure suggests these Homo sapiens genes: ANXA3, TRAF6, BCL3, USP7, PPP1R18, NFAM1, NFATC1, HIF1A

Caption: The RANKL/RANK signaling pathway activates NFATc1. RANKL binds to RANK, leading to the activation of downstream signaling pathways, including NF-κB and MAPK, through the involvement of TRAF6. The activated NF-κB and MAPK pathways mediate the expression of c-Fos and c-Jun, which in turn promote the activation of NFATc1. This activation of NFATc1 plays a crucial role in driving osteoclastogenesis, the formation and maturation of osteoclasts
